Relations of Homo sapiens WFIKKN2 in Comparative Toxicogenomics Database, through Pathway Commons
Gene-to-gene relations here were derived automatically, often by joining two papers through a shared chemical. They need not mean that one gene acts on the other.

WFIKKN2 is affected by CGP 52608 [PMID 28238834]; aflatoxin B1 [PMID 21641981, 27153756, 33354967]; benzo[a]pyrene [PMID 21871943, 27901495]; bisphenol A [PMID 31601247]; butanal [PMID 26079696]; endosulfan [PMID 26615145]; fulvestrant [PMID 31601247]; methotrexate [PMID 24449571]; perfluorononanoic acid [PMID 25812627]; perfluorooctanoic acid [PMID 25812627]; valproic acid [PMID 29154799].
WFIKKN2 is in a complex with RORA.